EC 4.1.3.34: citryl-CoA lyase (BRENDA)
Synonyms: CCL, citryl-CoA lyase, citryl-S-ACP lyase, More, TauO
BRENDA pathways: citric acid cycle
KEGG pathways: Microbial metabolism in diverse environments
MetaCyc pathways: citrate degradation; reductive TCA cycle II

Protein:
- Leuconostoc mesenteroides, Enterococcus faecalis, Escherichia coli, Klebsiella pneumoniae, Lacrimispora sphenoides, Lactococcus lactis subsp. lactis, Rubrivivax gelatinosus, Hydrogenobacter thermophilus, Hydrogenobacter thermophilus TK-6 / IAM 12695 [Bekal 1998a, Bekal 1998b, Aoshima 2004]
- ATCC13882; Klebsiella pneumoniae, Klebsiella pneumoniae ATCC 13882 [Hupperich 1990]
- gene tauO; Streptomyces griseochromogenes [Wang 2012]
- mutant D362E, conversion of citrate synthase, EC 4.1.3.7, into citryl-CoA lyase, EC 4.1.3.34, as a result of mutation of the active-site Asp to Glu; Escherichia coli [Man 1991]
- A1Y9I4; Hydrogenobacter hydrogenophilus [Hugler 2007]
- A1Y9I5; Sulfurihydrogenibium subterraneum [Hugler 2007]
- A1Y9I6; Thermocrinis ruber [Hugler 2007]
- ccl (D3DG26); Hydrogenobacter thermophilus, Hydrogenobacter thermophilus DSM 6534 [Becerra 2014]

Natural substrates and products:
- the enzyme is involved in the biosynthesis of dialkylmaleic anhydride in Streptomyces griseochromogenes; Streptomyces griseochromogenes [Wang 2012]
- (3S)-citryl-[acyl-carrier protein] -> acetyl-[acyl-carrier protein] + oxaloacetate (enzyme is involved in citrate fermentation); Leuconostoc mesenteroides [Bekal 1998a]
- (3S)-citryl-CoA -> acetyl-CoA + oxaloacetate; Hydrogenobacter thermophilus, Hydrogenobacter thermophilus DSM 6534 [Becerra 2014]
- (3S)-citryl-CoA <=> acetyl-CoA + oxaloacetate (reductive tricarboxylic acid cycle, second step of citrate cleavage reaction); Hydrogenobacter thermophilus, Hydrogenobacter thermophilus TK-6 / IAM 12695 [Aoshima 2004]

Substrates and products:
- shows low citrate synthase activity; Hydrogenobacter thermophilus, Hydrogenobacter thermophilus TK-6 / IAM 12695 [Aoshima 2004]
- (3S)-citryl-[acyl-carrier protein] -> acetyl-[acyl-carrier protein] + oxaloacetate; Leuconostoc mesenteroides [Bekal 1998a]
- (3S)-citryl-CoA -> acetyl-CoA + oxaloacetate; Klebsiella pneumoniae, Klebsiella pneumoniae ATCC 13882, Escherichia coli, Hydrogenobacter hydrogenophilus, Sulfurihydrogenibium subterraneum, Thermocrinis ruber [Hupperich 1990, Man 1991, Hugler 2007]
- (3S)-citryl-CoA <=> acetyl-CoA + oxaloacetate; Hydrogenobacter thermophilus, Hydrogenobacter thermophilus TK-6 / IAM 12695 [Aoshima 2004]

Metals and ions:
- Co2+ (absolute requirement for a divalent metal ion: Mg2+, Mn2+, Zn2+, Fe2+ or Co2+); Escherichia coli, Lactococcus lactis subsp. lactis, Lacrimispora sphenoides, Rubrivivax gelatinosus, Enterococcus faecalis, Leuconostoc mesenteroides, Klebsiella pneumoniae [Bekal 1998b]
- Fe2+ (absolute requirement for a divalent metal ion: Mg2+, Mn2+, Zn2+, Fe2+ or Co2+); Escherichia coli, Lactococcus lactis subsp. lactis, Lacrimispora sphenoides, Rubrivivax gelatinosus, Enterococcus faecalis, Leuconostoc mesenteroides, Klebsiella pneumoniae [Bekal 1998b]
- Mg2+ (absolute requirement for a divalent metal ion: Mg2+, Mn2+, Zn2+, Fe2+ or Co2+); Escherichia coli, Lactococcus lactis subsp. lactis, Lacrimispora sphenoides, Rubrivivax gelatinosus, Enterococcus faecalis, Leuconostoc mesenteroides, Klebsiella pneumoniae [Bekal 1998b]
- Mn2+ (absolute requirement for a divalent metal ion: Mg2+, Mn2+, Zn2+, Fe2+ or Co2+); Escherichia coli, Lactococcus lactis subsp. lactis, Lacrimispora sphenoides, Rubrivivax gelatinosus, Enterococcus faecalis, Leuconostoc mesenteroides, Klebsiella pneumoniae [Bekal 1998b]
- Zn2+ (absolute requirement for a divalent metal ion: Mg2+, Mn2+, Zn2+, Fe2+ or Co2+); Escherichia coli, Lactococcus lactis subsp. lactis, Lacrimispora sphenoides, Rubrivivax gelatinosus, Enterococcus faecalis, Leuconostoc mesenteroides, Klebsiella pneumoniae [Bekal 1998b]

Inhibitors (-):
- ATP; Hydrogenobacter thermophilus [Aoshima 2004]
- citrate; Hydrogenobacter thermophilus [Aoshima 2004]
- CoA; Hydrogenobacter thermophilus [Aoshima 2004]

KM:
- 0.0367 mM for oxaloacetate (wild-type enzyme); Escherichia coli [Man 1991]
- 0.05 mM for acetyl-CoA (pH 8.0, 70°C); Hydrogenobacter thermophilus [Aoshima 2004]
- 0.0565 mM for oxaloacetate (mutant enzyme D362E); Escherichia coli [Man 1991]
- 0.0718 mM for acetyl-CoA (mutant enzyme D362E); Escherichia coli [Man 1991]
- 0.082 mM for citryl-CoA (pH 8.0, 70°C); Hydrogenobacter thermophilus [Aoshima 2004]
- 0.13 mM for oxaloacetate (pH 8.0, 70°C); Hydrogenobacter thermophilus [Aoshima 2004]
- 0.345 mM for acetyl-CoA (wild-type enzyme); Escherichia coli [Man 1991]

kcat:
- 570 s-1 for citryl-CoA (pH 8.0, 70°C); Hydrogenobacter thermophilus [Aoshima 2004]

Specific activity:
- 1 µmol/min/mg (citrate synthase activity as a side reaction); Hydrogenobacter thermophilus [Aoshima 2004]
- 280 µmol/min/mg (purified citryl-CoA as substrate); Hydrogenobacter thermophilus [Aoshima 2004]
- 33 µmol/min/mg (citrate, ATP, CoA and citryl-CoA forming enzyme CCS in the enzyme assay); Hydrogenobacter thermophilus [Aoshima 2004]

Function:
- malfunction (inactivation of TauO in the STQ0606 (DELTAtauO) mutant leads to an apramycin-resistant and kanamycin-sensitive phenotype); Streptomyces griseochromogenes [Wang 2012]
- metabolism (citryl-CoA lyase has a key function in the biosynthesis of dialkylmaleic anhydride, which is converted to tautomycetin, a dialkylmaleic anhydride antibiotic, tautomycetin biosynthesis overview); Streptomyces griseochromogenes [Wang 2012]

Variants:
- inactivation of the genes of the tautomycetin biosynthetic gene cluster, tauI, tauO, and tauK, which encode for putative P450 oxidase, citryl-CoA lyase, and esterase enzymes, respectively. The mutant STQ0606 (DELTAtauO) does not produce any detectable amount of tautomycetin intermediates but can convert dialkylmaleic anhydride to tautomycetin. Mutant STQ1211 (DELTAtauK) accumulates dialkylmaleic anhydride, whereas the cofermentation of mutant STQ1211 (DELTAtauK) and mutant STQ0606 (DELTAtauO) restores the production of tautomycetin; Streptomyces griseochromogenes [Wang 2012]
- D362E (conversion of citrate synthase, EC 4.1.3.7, into citryl-CoA lyase, EC 4.1.3.34); Escherichia coli [Man 1991]

Subunits:
- EC 4.1.3.6 is a multienzyme complex composed of three proteins: an acyl carrier protein, a citrate,acetate-ACP transferase and a citryl-S-ACP lyase, i.e. beta-subunit; Escherichia coli, Lactococcus lactis subsp. lactis, Lacrimispora sphenoides, Rubrivivax gelatinosus, Enterococcus faecalis, Leuconostoc mesenteroides, Klebsiella pneumoniae [Bekal 1998b]
- alpha6,beta6,gamma6, 6 * 10000, gamma, + 6 * 33000, beta, + 6 * 55000, alpha; Leuconostoc mesenteroides [Bekal 1998b]
- alpha6,beta6,gamma6, 6 * 11700, gamma, + 6 * 32000, beta, + 6 * 56000, alpha; Lacrimispora sphenoides [Bekal 1998b]
- alpha6,beta6,gamma6, 6 * 12000, gamma, + 6 * 35000, beta, + 6 * 54000, alpha; Lactococcus lactis subsp. lactis [Bekal 1998b]
- alpha6,beta6,gamma6, 6 * 14000, gamma, + 6 * 37000, beta, + 6 * 54000, alpha; Enterococcus faecalis [Bekal 1998b]
- alpha6,beta6,gamma6, 6 + 11400, gamma + 6 * 31600, beta, + 6 * 44600, gamma; Rubrivivax gelatinosus [Bekal 1998b]
- alpha6beta6gamm1, 6 * 32000, acyllyase beta-subunit, + 6 * 54000, acyltransferase alpha-subunit + 1 * 85000, acyl-carrier-protein gamma-subunit, SDS-PAGE; Klebsiella pneumoniae [Bekal 1998b]
- the enzyme is the beta-subunit of EC 4.1.3.6; Leuconostoc mesenteroides, Escherichia coli, Lactococcus lactis subsp. lactis, Lacrimispora sphenoides, Rubrivivax gelatinosus, Enterococcus faecalis, Klebsiella pneumoniae [Bekal 1998a, Bekal 1998b]
- x * 31352, determination of amino acid sequence; Klebsiella pneumoniae [Hupperich 1990]
- x * 33354, calculation from nucleotide sequence; Leuconostoc mesenteroides [Bekal 1998a]
- trimer (3 * 30000, homotrimer, SDS-PAGE); Hydrogenobacter thermophilus [Aoshima 2004]

Molecular weight:
- 10000 Da (alpha6,beta6,gamma6, 6 * 10000, gamma, + 6 * 33000, beta, + 6 * 55000, alpha); Leuconostoc mesenteroides [Bekal 1998b]
- 11700 Da (alpha6,beta6,gamma6, 6 * 11700, gamma, + 6 * 32000, beta, + 6 * 56000, alpha); Lacrimispora sphenoides [Bekal 1998b]
- 12000 Da (alpha6,beta6,gamma6, 6 * 12000, gamma, + 6 * 35000, beta, + 6 * 54000, alpha); Lactococcus lactis subsp. lactis [Bekal 1998b]
- 14000 Da (alpha6,beta6,gamma6, 6 * 14000, gamma, + 6 * 37000, beta, + 6 * 54000, alpha); Enterococcus faecalis [Bekal 1998b]
- 30000 Da (3 * 30000, homotrimer, SDS-PAGE); Hydrogenobacter thermophilus [Aoshima 2004]
- 31352 Da (x * 31352, determination of amino acid sequence); Klebsiella pneumoniae [Hupperich 1990]
- 31600 Da (alpha6,beta6,gamma6, 6 + 11400, gamma + 6 * 31600, beta, + 6 * 44600, gamma); Rubrivivax gelatinosus [Bekal 1998b]
- 32000 Da (alpha6,beta6,gamma6, 6 * 11700, gamma, + 6 * 32000, beta, + 6 * 56000, alpha); Lacrimispora sphenoides [Bekal 1998b]
- 32000 Da (alpha6beta6gamm1, 6 * 32000, acyllyase beta-subunit, + 6 * 54000, acyltransferase alpha-subunit + 1 * 85000, acyl-carrier-protein gamma-subunit, SDS-PAGE); Klebsiella pneumoniae [Bekal 1998b]
- 33000 Da (alpha6,beta6,gamma6, 6 * 10000, gamma, + 6 * 33000, beta, + 6 * 55000, alpha); Leuconostoc mesenteroides [Bekal 1998b]
- 33354 Da (x * 33354, calculation from nucleotide sequence); Leuconostoc mesenteroides [Bekal 1998a]
- 35000 Da (alpha6,beta6,gamma6, 6 * 12000, gamma, + 6 * 35000, beta, + 6 * 54000, alpha); Lactococcus lactis subsp. lactis [Bekal 1998b]
- 37000 Da (alpha6,beta6,gamma6, 6 * 14000, gamma, + 6 * 37000, beta, + 6 * 54000, alpha); Enterococcus faecalis [Bekal 1998b]
- 44600 Da (alpha6,beta6,gamma6, 6 + 11400, gamma + 6 * 31600, beta, + 6 * 44600, gamma); Rubrivivax gelatinosus [Bekal 1998b]
- 54000 Da (alpha6,beta6,gamma6, 6 * 12000, gamma, + 6 * 35000, beta, + 6 * 54000, alpha); Lactococcus lactis subsp. lactis [Bekal 1998b]
- 54000 Da (alpha6,beta6,gamma6, 6 * 14000, gamma, + 6 * 37000, beta, + 6 * 54000, alpha); Enterococcus faecalis [Bekal 1998b]
- 54000 Da (alpha6beta6gamm1, 6 * 32000, acyllyase beta-subunit, + 6 * 54000, acyltransferase alpha-subunit + 1 * 85000, acyl-carrier-protein gamma-subunit, SDS-PAGE); Klebsiella pneumoniae [Bekal 1998b]
- 55000 Da (alpha6,beta6,gamma6, 6 * 10000, gamma, + 6 * 33000, beta, + 6 * 55000, alpha); Leuconostoc mesenteroides [Bekal 1998b]
- 56000 Da (alpha6,beta6,gamma6, 6 * 11700, gamma, + 6 * 32000, beta, + 6 * 56000, alpha); Lacrimispora sphenoides [Bekal 1998b]
- 85000 Da (alpha6beta6gamm1, 6 * 32000, acyllyase beta-subunit, + 6 * 54000, acyltransferase alpha-subunit + 1 * 85000, acyl-carrier-protein gamma-subunit, SDS-PAGE); Klebsiella pneumoniae [Bekal 1998b]
- 87000 Da (gel filtration); Hydrogenobacter thermophilus [Aoshima 2004]

pH optimum:
- 8-8.5; Hydrogenobacter thermophilus [Aoshima 2004]

pH range:
- 7-9.5 (10% of maximum activity at pH 7.0, 50% of maximum activity at pH 7.5, 90% of maximum activity at pH 9.0, 30% of maximum activity at pH 9.5); Hydrogenobacter thermophilus [Aoshima 2004]

Thermal stability:
- 80-90 °C (thermostable with no detectable loss of activity at 80°C for 10 min, retains 83% after 90°C for 10 min); Hydrogenobacter thermophilus [Aoshima 2004]

Cloning:
- cloned, sequenced and expressed in Escherichia coli BL21(DE3); Hydrogenobacter thermophilus [Aoshima 2004]
- expression in Escherichia coli; Leuconostoc mesenteroides [Bekal 1998a]
- gene tauO, cloning in Escherichia coli; Streptomyces griseochromogenes [Wang 2012]

Purification:
- native and recombinant enzyme; Hydrogenobacter thermophilus [Aoshima 2004]

Names used:
- EC 4.1.3.6 can be dissociated into components, two of which are identical with EC 2.8.3.10 and EC 4.1.3.34; Leuconostoc mesenteroides [Bekal 1998a]
- EC 4.1.3.6 is a multienzyme complex composed of three proteins: an acyl carrier protein, a citrate,acetate-ACP transferase and a citryl-S-ACP lyase (beta-subunit); Escherichia coli, Lactococcus lactis subsp. lactis, Lacrimispora sphenoides, Rubrivivax gelatinosus, Enterococcus faecalis, Leuconostoc mesenteroides, Klebsiella pneumoniae [Bekal 1998b]
- CCL; Hydrogenobacter thermophilus, Hydrogenobacter hydrogenophilus, Sulfurihydrogenibium subterraneum, Thermocrinis ruber [Aoshima 2004, Hugler 2007, Becerra 2014]
- citryl-CoA lyase; Hydrogenobacter thermophilus [Aoshima 2004]
- TauO; Streptomyces griseochromogenes [Wang 2012]

References:
[Bekal 1998a] Bekal, S.; van Beeumen, J.; Samyn, B.; Garmyn, D.; Henini, S.; Divies, C.; Prevost, H. Purification of Leuconostoc mesenteroides citrate lyase and cloning and characterization of the citCDEFG gene cluster (1998), J. Bacteriol., 180, 647-654.
[Hupperich 1990] Hupperich, M.; Henschen, A.; Eggerer, H. Citrate lyase from Klebsiella pneumoniae. The complete primary structure of the acyl lyase subunit (1990), Eur. J. Biochem., 192, 161-166.
[Man 1991] Man, W.J.; Li, Y.; O'Connor, C.D.; Wilton, D.C. Conversion of citrate synthase into citryl-CoA lyase as a result of mutation of the active-site aspartic acid residue to glutamic acid (1991), Biochem. J., 280, 521-526.
[Bekal 1998b] Bekal, S.; Divies, C.; Prevost, H. Citrate lyases of lactic acid bacteria (1998), Lait, 78, 3-10.
[Aoshima 2004] Aoshima, M.; Ishii, M.; Igarashi, Y. A novel enzyme, citryl-CoA lyase, catalysing the second step of the citrate cleavage reaction in Hydrogenobacter thermophilus TK-6 (2004), Mol. Microbiol., 52, 763-770.
[Hugler 2007] Hugler, M.; Huber, H.; Molyneaux, S.J.; Vetriani, C.; Sievert, S.M. Autotrophic CO2 fixation via the reductive tricarboxylic acid cycle in different lineages within the phylum Aquificae: Evidence for two ways of citrate cleavage (2007), Environ. Microbiol., 9, 81-92.
[Wang 2012] Wang, F.; Kong, R.; Liu, B.; Zhao, J.; Qiu, R.; Tang, L. Functional characterization of the genes tauO, tauK, and tauI in the biosynthesis of tautomycetin (2012), J. Microbiol., 50, 770-776.
[Becerra 2014] Becerra, A.; Rivas, M.; Garcia-Ferris, C.; Lazcano, A.; Pereto, J. A phylogenetic approach to the early evolution of autotrophy the case of the reverse TCA and the reductive acetyl-CoA pathways (2014), Int. Microbiol., 17, 91-97 .